Organism: Homo sapiens
Source: CollecTRI2
Regulator class: candidate transcription cofactor
Content: signed links from curated resources and from text mining of abstracts (ExTRI2); counts in brackets are statements of an increase or a decrease

Activated targets (12):
- BRCA1 (BRCA1 DNA repair associated): ExTRI2 (2 up, 0 down); PMID 23394999, 25916843, 22884692, 23974106, 27399284
- BRIP1 (BRCA1 interacting DNA helicase 1): ExTRI2; PMID 27399284
- ESR1 (estrogen receptor 1): ExTRI2 (3 up, 0 down); PMID 29974997
- GREB1 (growth regulating estrogen receptor binding 1): ExTRI2; PMID 29974997
- IFITM1 (interferon induced transmembrane protein 1): ExTRI2; PMID 30506884
- IRF1 (interferon regulatory factor 1): ExTRI2; PMID 30506884
- IRF9 (interferon regulatory factor 9): ExTRI2; PMID 30506884
- RBBP8 (RB binding protein 8, endonuclease): ExTRI2; PMID 27399284
- SLX4 (SLX4 structure-specific endonuclease subunit): ExTRI2; PMID 34706224
- TAS2R64P (taste 2 receptor member 64, pseudogene): ExTRI2; PMID 29974997
- TP53BP1 (tumor protein p53 binding protein 1): ExTRI2 (4 up, 0 down); PMID 23394999, 24829461, 22120668, 25916843, 25337968, 24324146, 22884692, 23760478 and 1 more
- UIMC1 (ubiquitin interaction motif containing 1): ExTRI2 (2 up, 0 down); PMID 27399284, 26983989

Repressed targets (5):
- TNFAIP3 (TNF alpha induced protein 3): ExTRI2; PMID 36944318
- PARP1 (poly(ADP-ribose) polymerase 1): ExTRI2; PMID 30037213
- RHOC (ras homolog family member C): ExTRI2; PMID 34873829
- FOXM1 (forkhead box M1): ExTRI2 (1 up, 3 down); PMID 27526106
- HDAC1 (histone deacetylase 1): ExTRI2 (0 up, 2 down); PMID 33865221

Targets with no sign in the literature, given a positive sign by the database's default rules (6):
- H2AX (H2A.X variant histone): ExTRI2; PMID 31533041
- KDM1A (lysine demethylase 1A): ExTRI2; PMID 24217620
- PML (PML nuclear body scaffold): ExTRI2; PMID 26675234
- SMARCA5 (SNF2 related chromatin remodeling ATPase 5): ExTRI2; PMID 23974106
- TOP2A (DNA topoisomerase II alpha): ExTRI2; PMID 27558965
- USP51 (ubiquitin specific peptidase 51): ExTRI2; PMID 27083998

Regulator: RNF168 (ring finger protein 168)
